High-throughput cluster 191
Organism: Saccharomyces cerevisiae S288C
Source: YHTP2008, clusters from affinity purification and mass spectrometry

Subunits:
FAR1
GIS4
PFK2

Related known complex: Phosphofructokinase complex; Cdc24-Far1-Gbetagamma protein complex